L-histidine biosynthesis in Herpetosiphon aurantiacus (strain ATCC 23779 / DSM 785 / 114-95)

Class: Amino-acid biosynthesis

Sub-pathway: L-histidine from 5-phospho-alpha-D-ribose 1-diphosphate
Step 4 of 9: 1-(5-phosphoribosyl)-5-[(5-phosphoribosylamino)methylideneamino] imidazole-4-carboxamide isomerase, gene hisA (Haur_0156), UniProt A9B5I3, EC 5.3.1.16
  1-(5-phospho-beta-D-ribosyl)-5-[(5-phospho-beta-D-ribosylamino)methylideneamino]imidazole-4-carboxamide = 5-[(5-phospho-1-deoxy-D-ribulos-1-ylimino)methylamino]-1-(5-phospho-beta-D-ribosyl)imidazole-4-carboxamide [RHEA:15469]
  Location: Cytoplasm
  Evidence for the pathway: by sequence model
Step 5 of 9: Imidazole glycerol phosphate synthase subunit HisF, gene hisF (Haur_0158), UniProt A9B5I5, EC 4.3.2.10
  5-[(5-phospho-1-deoxy-D-ribulos-1-ylimino)methylamino]-1-(5-phospho-beta-D-ribosyl)imidazole-4-carboxamide + L-glutamine = D-erythro-1-(imidazol-4-yl)glycerol 3-phosphate + 5-amino-1-(5-phospho-beta-D-ribosyl)imidazole-4-carboxamide + L-glutamate + H(+) [RHEA:24793]
  Location: Cytoplasm
  Function: IGPS catalyzes the conversion of PRFAR and glutamine to IGP, AICAR and glutamate. The HisF subunit catalyzes the cyclization activity that produces IGP and AICAR from PRFAR using the ammonia provided by the HisH subunit.
  Evidence for the pathway: by sequence model
Step 5 of 9: Imidazole glycerol phosphate synthase subunit HisH, gene hisH (Haur_0155), UniProt A9B5I2, EC 4.3.2.10, 3.5.1.2
  5-[(5-phospho-1-deoxy-D-ribulos-1-ylimino)methylamino]-1-(5-phospho-beta-D-ribosyl)imidazole-4-carboxamide + L-glutamine = D-erythro-1-(imidazol-4-yl)glycerol 3-phosphate + 5-amino-1-(5-phospho-beta-D-ribosyl)imidazole-4-carboxamide + L-glutamate + H(+) [RHEA:24793]
  L-glutamine + H2O = L-glutamate + NH4(+) [RHEA:15889]
  Location: Cytoplasm
  Evidence for the pathway: by sequence model
